Pathway figure: Membrane receptors and intracellular signaling pathways activated by IL-4 and/or IL-13
Paper: Dupilumab: a novel treatment for asthma. Alessandro Vatrella, et al. J Asthma Allergy. 2014;7:123-130. PMC4159398, F2
Automatic matches of the figure's words to Homo sapiens gene names (unchecked): IL13RA2, JAK1, JAK3, JAK2, STAT6

Caption: Membrane receptors and intracellular signaling pathways activated by IL-4 and/or IL-13. IL-4 and IL-13 exert their biological actions by activating a heterodimeric receptor complex consisting of the IL-4 receptor α-subunit (IL-4Rα) and the IL-13 receptor α1-subunit (IL-13Rα1).Note: Binding of IL-13 to IL-13Rα1 induces heterodimerization with IL-4Rα. This dimerization, which can also be triggered by IL-4, activates JAK1/2 and Tyk2 tyrosine kinases, that are responsible for phosphorylation of STAT-6. Phosphorylated STAT-6 dimerizes and migrates from the cytosol to the nucleus, where it binds to the promoter regions of IL-4/IL-13-responsive genes. IL-13 can also bind to its receptor α2-chain (IL-13Rα2), which is not coupled to any dimerization mechanism or intracellular signaling pathway. The receptor/signaling complex constituted by IL-4Rα and γC chains, associated with JAK1/3 kinases, can be activated only by IL-4, but not by IL-13.Abbreviations: IL, interleukin; JAK, Janus kinase; P, phosphorylation; STAT6, signal transducer and activator of transcription 6; Tik2, tyrosine kinase 2.
